MNXR172374: pteridine reductase

Reaction: Pteridine reductase (MNXM1099856) + NADP(+) (MNXM5) = Enzyme-ligand complex (MNXM162296)
Not balanced or not checked.
Compounds:
- Pteridine reductase (MNXM1099856; sabiorkM:30389)
- NADP(+) (MNXM5; chebi:58349), C21H25N7O17P3, charge -3, SMILES NC(=O)C1=CC=C[N+]([C@@H]2O[C@H](COP(=O)([O-])OP(=O)([O-])OC[C@H]3O[C@@H](N4C=NC5=C4N=CN=C5N)[C@H](OP(=O)([O-])[O-])[C@@H]3O)[C@@H](O)[C@H]2O)=C1
- Enzyme-ligand complex (MNXM162296; sabiorkM:29030)
EC numbers: 1.5.1.33 (pteridine reductase)

The same reaction in each source database:
- SABIO-RK 14517: NADP+ + Pteridine reductase = Enzyme-ligand complex
